snap29 (ZFIN:ZDB-GENE-041111-226)
Organism: Danio rerio
Type: Gene Ontology causal activity model

Annotated activities:
- snap29 acts causally upstream of or within neuromuscular process [mutant phenotype: PMID 30718891]
- snap29 acts causally upstream of or within pronephros morphogenesis [genetic interaction: PMID 28121514]
- snap29 acts causally upstream of or within epidermis morphogenesis [mutant phenotype: PMID 21816950]
- snap29 acts causally upstream of or within epidermis development [mutant phenotype: PMID 30718891]
- snap29 acts causally upstream of or within regulation of neuron projection development [mutant phenotype: PMID 30718891]